# deglycosylation enzyme subunit DgpB
KEGG ortholog K26173
Symbol: dgpB

[Reactions catalysed]
- Puerarin <=> Daidzein + 1,5-Anhydro-D-erythro-hex-1-en-3-ulose (R13053)

[Pathways]
- Degradation of flavonoids (map00946)

[References]
- Nakamura K et al. Deglycosylation of the Isoflavone C-Glucoside Puerarin by a Combination of Two Recombinant Bacterial Enzymes and 3-Oxo-Glucose. Appl Environ Microbiol 86:e00607-20 (2020) doi:10.1128/AEM.00607-20
